Reaction catalysed:
- 5-amino-1-(5-phospho-D-ribosyl)imidazole-4-carboxylate + L-aspartate + ATP = (2S)-2-[5-amino-1-(5-phospho-beta-D-ribosyl)imidazole-4-carboxamido]succinate + ADP + phosphate + 2 H(+)
Rhea reactions: 5-amino-1-(5-phospho-D-ribosyl)imidazole-4-carboxylate + L-aspartate + ATP = (2S)-2-[5-amino-1-(5-phospho-beta-D-ribosyl)imidazole-4-carboxamido]succinate + ADP + phosphate + 2 H(+) (RHEA:22628)
Cofactors recorded on its proteins: Mg(2+) (1), Mn(2+) (1)
Pathways recorded on its proteins:
- Purine metabolism; IMP biosynthesis via de novo pathway; 5-amino-1-(5-phospho-D-ribosyl)imidazole-4-carboxamide from 5-amino-1-(5-phospho-D-ribosyl)imidazole-4-carboxylate (541)
- Purine metabolism; IMP biosynthesis via de novo pathway; 5-amino-1-(5-phospho-D-ribosyl)imidazole-4-carboxylate from 5-amino-1-(5-phospho-D-ribosyl)imidazole (carboxylase route) (8)

Swiss-Prot proteins (541 in 537 organisms):
- Acaryochloris marina (strain MBIC 11017): purC (B0CD47)
- Acidiphilium cryptum (strain JF-5): purC (A5FVI6)
- Acidithiobacillus ferrooxidans (strain ATCC 23270 / DSM 14882 / CIP 104768 / NCIMB 8455) (Ferrobacillus ferrooxidans (strain ATCC 23270)): purC (B7J6C1)
- Acidithiobacillus ferrooxidans (strain ATCC 53993 / BNL-5-31) (Leptospirillum ferrooxidans (ATCC 53993)): purC (B5ELM2)
- Acinetobacter baumannii (strain AB0057): purC (B7I289)
- Acinetobacter baumannii (strain AB307-0294): purC (B7GV30)
- Acinetobacter baumannii (strain ACICU): purC (B2I2E3)
- Acinetobacter baumannii (strain ATCC 17978 / DSM 105126 / CIP 53.77 / LMG 1025 / NCDC KC755 / 5377): purC (A3MA70)
- Acinetobacter baumannii (strain AYE): purC (B0VA00)
- Acinetobacter baumannii (strain SDF): purC (B0VPX5)
- Acinetobacter baylyi (strain ATCC 33305 / BD413 / ADP1): purC (Q6F6U0)
- Actinobacillus succinogenes (strain ATCC 55618 / DSM 22257 / CCUG 43843 / 130Z): purC (A6VN04)
- Aeromonas salmonicida (strain A449): purC (A4SR47)
- Agrobacterium fabrum (strain C58 / ATCC 33970) (Agrobacterium tumefaciens (strain C58)): purC1 (Q8UEB7), purC2 (Q8UCE7)
- Akkermansia muciniphila (strain ATCC BAA-835 / DSM 22959 / JCM 33894 / BCRC 81048 / CCUG 64013 / CIP 107961 / Muc): purC (B2UP00)
- Albidiferax ferrireducens (strain ATCC BAA-621 / DSM 15236 / T118) (Rhodoferax ferrireducens): purC (Q222U2)
- Alcanivorax borkumensis (strain ATCC 700651 / DSM 11573 / NCIMB 13689 / SK2): purC (Q0VRH1)
- Aliivibrio fischeri (strain ATCC 700601 / ES114) (Vibrio fischeri): purC (Q5E4Q3)
- Aliivibrio fischeri (strain MJ11) (Vibrio fischeri): purC (B5FEP5)
- Aliivibrio salmonicida (strain LFI1238) (Vibrio salmonicida (strain LFI1238)): purC (B6EMJ7)
- Alteromonas mediterranea (strain DSM 17117 / CIP 110805 / LMG 28347 / Deep ecotype): purC (B4RZW3)
- Anoxybacillus flavithermus (strain DSM 21510 / WK1): purC (B7GFT5)
- Aquifex aeolicus (strain VF5): purC (O67881)
- Arabidopsis thaliana (Mouse-ear cress): PUR7 (P38025)
- Archaeoglobus fulgidus (strain ATCC 49558 / DSM 4304 / JCM 9628 / NBRC 100126 / VC-16): purC (O28996)
- Aromatoleum aromaticum (strain DSM 19018 / LMG 30748 / EbN1) (Azoarcus sp. (strain EbN1)): purC (Q5P7J7)
- Azoarcus olearius: purC (A1K9I4)
- Azobacteroides pseudotrichonymphae genomovar. CFP2: purC (B6YRK7)
- Bacillus anthracis: purC (Q81ZH5)
- Bacillus anthracis (strain A0248): purC (C3PBM7)
- Bacillus anthracis (strain CDC 684 / NRRL 3495): purC (C3L529)
- Bacillus cereus (strain 03BB102): purC (C1EV60)
- Bacillus cereus (strain AH187): purC (B7HS29)
- Bacillus cereus (strain AH820): purC (B7JM82)
- Bacillus cereus (strain ATCC 10987 / NRS 248): purC (Q73EN8)
- Bacillus cereus (strain ATCC 14579 / DSM 31 / CCUG 7414 / JCM 2152 / NBRC 15305 / NCIMB 9373 / NCTC 2599 / NRRL B-3711): purC (Q81IQ6)
- Bacillus cereus (strain B4264): purC (B7H4T3)
- Bacillus cereus (strain G9842): purC (B7IUV0)
- Bacillus cereus (strain Q1): purC (B9J1K2)
- Bacillus cereus (strain ZK / E33L): purC (Q63GT6)
- Bacillus cytotoxicus (strain DSM 22905 / CIP 110041 / 391-98 / NVH 391-98): purC (A7GKH5)
- Bacillus mycoides (strain KBAB4) (Bacillus weihenstephanensis): purC (A9VRE8)
- Bacillus subtilis (strain 168): purC (P12046)
- Bacillus thuringiensis subsp. konkukian (strain 97-27): purC (Q6HPA7)
- Bacteroides fragilis (strain ATCC 25285 / DSM 2151 / CCUG 4856 / JCM 11019 / LMG 10263 / NCTC 9343 / Onslow / VPI 2553 / EN-2): purC (Q5LH03)
- Bacteroides fragilis (strain YCH46): purC (Q64XV7)
- Bacteroides thetaiotaomicron (strain ATCC 29148 / DSM 2079 / JCM 5827 / CCUG 10774 / NCTC 10582 / VPI-5482 / E50): purC (Q8A004)
- Bartonella henselae (strain ATCC 49882 / DSM 28221 / CCUG 30454 / Houston 1) (Rochalimaea henselae): purC (Q6G338)
- Bartonella quintana (strain Toulouse) (Rochalimaea quintana): purC (Q6FZJ2)
- Bartonella tribocorum (strain DSM 28219 / CCUG 45778 / CIP 105476 / IBS 506): purC (A9IVH1)
- Baumannia cicadellinicola subsp. Homalodisca coagulata: purC (Q1LU15)
- Bifidobacterium adolescentis (strain ATCC 15703 / DSM 20083 / NCTC 11814 / E194a): purC (A1A0S2)
- Bifidobacterium animalis subsp. lactis (strain AD011): purC (B8DTV0)
- Bifidobacterium longum (strain DJO10A): purC (B3DT37)
- Bifidobacterium longum (strain NCC 2705): purC (Q8G5A9)
- Bifidobacterium longum subsp. infantis (strain ATCC 15697 / DSM 20088 / JCM 1222 / NCTC 11817 / S12): purC (B7GU64)
- Bordetella bronchiseptica (strain ATCC BAA-588 / NCTC 13252 / RB50) (Alcaligenes bronchisepticus): purC (Q7WMI1)
- Bordetella parapertussis (strain 12822 / ATCC BAA-587 / NCTC 13253): purC (Q7WB15)
- Bordetella pertussis (strain Tohama I / ATCC BAA-589 / NCTC 13251): purC (Q7VY42)
- Bordetella petrii (strain ATCC BAA-461 / DSM 12804 / CCUG 43448 / CIP 107267 / Se-1111R): purC (A9HZF7)
- Bradyrhizobium diazoefficiens (strain JCM 10833 / BCRC 13528 / IAM 13628 / NBRC 14792 / USDA 110): purC1 (Q89IB0), purC2 (Q89W81)
- Brevibacillus brevis (strain 47 / JCM 6285 / NBRC 100599): purC (C0ZKC3)
- Brucella abortus (strain 2308): purC (Q2YNG1)
- Brucella abortus (strain S19): purC (B2S578)
- Brucella abortus biovar 1 (strain 9-941): purC (Q57DR3)
- Brucella anthropi (strain ATCC 49188 / DSM 6882 / CCUG 24695 / JCM 21032 / LMG 3331 / NBRC 15819 / NCTC 12168 / Alc 37) (Ochrobactrum anthropi): purC (A6X1J2)
- Brucella canis (strain ATCC 23365 / NCTC 10854 / RM-666): purC (A9MAL9)
- Brucella melitensis biotype 1 (strain ATCC 23456 / CCUG 17765 / NCTC 10094 / 16M): purC (Q8YGN6)
- Brucella melitensis biotype 2 (strain ATCC 23457): purC (C0RIH6)
- Brucella ovis (strain ATCC 25840 / 63/290 / NCTC 10512): purC (A5VQ20)
- Brucella suis (strain ATCC 23445 / NCTC 10510): purC (B0CLG9)
- Brucella suis biovar 1 (strain 1330): purC (Q8G178)
- Caenorhabditis elegans: paic-1 (Q10457)
- Caldanaerobacter subterraneus subsp. tengcongensis (strain DSM 15242 / JCM 11007 / NBRC 100824 / MB4) (Thermoanaerobacter tengcongensis): purC (Q8RC58)
- Caldivirga maquilingensis (strain ATCC 700844 / DSM 13496 / JCM 10307 / IC-167): purC (A8MCJ8)
- Campylobacter concisus (strain 13826): purC (A7ZD85)
- Campylobacter curvus (strain 525.92): purC (A7GYK7)
- Campylobacter fetus subsp. fetus (strain 82-40): purC (A0RPI2)
- Campylobacter hominis (strain ATCC BAA-381 / DSM 21671 / CCUG 45161 / LMG 19568 / NCTC 13146 / CH001A): purC (A7I1M0)
- Campylobacter jejuni (strain RM1221): purC (Q5HVQ1)
- Campylobacter jejuni subsp. doylei (strain ATCC BAA-1458 / RM4099 / 269.97): purC (A7H4M4)
- Campylobacter jejuni subsp. jejuni serotype O:2 (strain ATCC 700819 / NCTC 11168): purC (Q9PHZ9)
- Campylobacter jejuni subsp. jejuni serotype O:23/36 (strain 81-176): purC (A1VYM4)
- Campylobacter jejuni subsp. jejuni serotype O:6 (strain 81116 / NCTC 11828): purC (A8FKT8)
- Candida albicans (Yeast): ADE1 (P43060)
- Candida maltosa (Yeast): ADE1 (P27602)
- Caulobacter vibrioides (strain ATCC 19089 / CIP 103742 / CB 15) (Caulobacter crescentus): purC1 (Q9A5F9), purC2 (Q9A3G2)
- Cellvibrio japonicus (strain Ueda107) (Pseudomonas fluorescens subsp. cellulosa): purC (B3PC16)
- Cenarchaeum symbiosum (strain A): purC (A0RW02)
- Chelativorans sp. (strain BNC1): purC (Q11IU8)
- Chlorobaculum parvum (strain DSM 263 / NCIMB 8327) (Chlorobium vibrioforme subsp. thiosulfatophilum): purC (B3QP02)
- Chlorobaculum tepidum (strain ATCC 49652 / DSM 12025 / NBRC 103806 / TLS) (Chlorobium tepidum): purC (Q8KDT4)
- Chlorobium chlorochromatii (strain CaD3): purC (Q3AQN3)
- Chlorobium limicola (strain DSM 245 / NBRC 103803 / 6330): purC (B3ECH5)
- Chlorobium luteolum (strain DSM 273 / BCRC 81028 / 2530) (Pelodictyon luteolum): purC (Q3B3M5)
- Chlorobium phaeobacteroides (strain BS1): purC (B3EQL0)
- Chlorobium phaeobacteroides (strain DSM 266 / SMG 266 / 2430): purC (A1BF89)
- Chlorobium phaeovibrioides (strain DSM 265 / 1930) (Prosthecochloris vibrioformis (strain DSM 265)): purC (A4SE69)
- Chloroflexus aggregans (strain MD-66 / DSM 9485): purC (B8GCM2)
- Chloroflexus aurantiacus (strain ATCC 29364 / DSM 637 / Y-400-fl): purC (B9LC05)
- Chloroflexus aurantiacus (strain ATCC 29366 / DSM 635 / J-10-fl): purC (A9WK38)
- Chloroherpeton thalassium (strain ATCC 35110 / GB-78): purC (B3QYX5)
- Chromobacterium violaceum (strain ATCC 12472 / DSM 30191 / JCM 1249 / CCUG 213 / NBRC 12614 / NCIMB 9131 / NCTC 9757 / MK): purC (Q7P1P8)
- Chromohalobacter israelensis (strain ATCC BAA-138 / DSM 3043 / CIP 106854 / NCIMB 13768 / 1H11) (Chromohalobacter salexigens): purC (Q1QTP9)
- Citrifermentans bemidjiense (strain ATCC BAA-1014 / DSM 16622 / JCM 12645 / Bem) (Geobacter bemidjiensis): purC (B5EGN6)
- Citrobacter koseri (strain ATCC BAA-895 / CDC 4225-83 / SGSC4696): purC (A8ADB1)
- Clostridium acetobutylicum (strain ATCC 824 / DSM 792 / JCM 1419 / IAM 19013 / LMG 5710 / NBRC 13948 / NRRL B-527 / VKM B-1787 / 2291 / W): purC (Q97J95)
- Clostridium beijerinckii (strain ATCC 51743 / NCIMB 8052) (Clostridium acetobutylicum): purC (A6LSA9)
- Clostridium botulinum (strain 657 / Type Ba4): purC (C3L2V3)
- Clostridium botulinum (strain ATCC 19397 / Type A): purC (A7FXD7)
- Clostridium botulinum (strain Alaska E43 / Type E3): purC (B2V3B9)
- Clostridium botulinum (strain Eklund 17B / Type B): purC (B2TN72)
- Clostridium botulinum (strain Hall / ATCC 3502 / NCTC 13319 / Type A): purC (A5I5W3)
- Clostridium botulinum (strain Kyoto / Type A2): purC (C1FV80)
- Clostridium botulinum (strain Langeland / NCTC 10281 / Type F): purC (A7GHA0)
- Clostridium botulinum (strain Loch Maree / Type A3): purC (B1KZ59)
- Clostridium botulinum (strain Okra / Type B1): purC (B1IL61)
- Clostridium kluyveri (strain ATCC 8527 / DSM 555 / NBRC 12016 / NCIMB 10680 / K1): purC (A5N0Q4)
- Clostridium kluyveri (strain NBRC 12016): purC (B9E4L0)
- Clostridium novyi (strain NT): purC (A0Q1J4)
- Clostridium perfringens (strain 13 / Type A): purC (Q8XMK6)
- Clostridium perfringens (strain ATCC 13124 / DSM 756 / JCM 1290 / NCIMB 6125 / NCTC 8237 / Type A): purC (Q0TTB4)
- Clostridium perfringens (strain SM101 / Type A): purC (Q0SV52)
- Clostridium tetani (strain Massachusetts / E88): purC (Q895U7)
- Colwellia psychrerythraea (strain 34H / ATCC BAA-681) (Vibrio psychroerythus): purC (Q480B3)
- Coprothermobacter proteolyticus (strain ATCC 35245 / DSM 5265 / OCM 4 / BT): purC (B5Y714)
- Corynebacterium ammoniagenes (Brevibacterium ammoniagenes): purC (Q9RHX2)
- Corynebacterium diphtheriae (strain ATCC 700971 / NCTC 13129 / Biotype gravis): purC (Q6NFG4)
- Corynebacterium efficiens (strain DSM 44549 / YS-314 / AJ 12310 / JCM 11189 / NBRC 100395): purC (Q8FML6)
- Corynebacterium glutamicum (strain ATCC 13032 / DSM 20300 / JCM 1318 / BCRC 11384 / CCUG 27702 / LMG 3730 / NBRC 12168 / NCIMB 10025 / NRRL B-2784 / 534): purC (Q8NMH6)
- Corynebacterium glutamicum (strain R): purC (A4QGZ4)
- Corynebacterium urealyticum (strain ATCC 43042 / DSM 7109): purC (B1VIK2)
- Coxiella burnetii (strain RSA 493 / Nine Mile phase I): purC (Q83CA8)
- Cronobacter sakazakii (strain ATCC BAA-894) (Enterobacter sakazakii): purC (A7ML04)
- Cupriavidus metallidurans (strain ATCC 43123 / DSM 2839 / NBRC 102507 / CH34) (Ralstonia metallidurans): purC (Q1LR36)
- Cupriavidus necator (strain ATCC 17699 / DSM 428 / KCTC 22496 / NCIMB 10442 / H16 / Stanier 337) (Ralstonia eutropha): purC (Q0KE53)
- Cupriavidus pinatubonensis (strain JMP 134 / LMG 1197) (Cupriavidus necator (strain JMP 134)): purC (Q475J5)
- Cupriavidus taiwanensis (strain DSM 17343 / BCRC 17206 / CCUG 44338 / CIP 107171 / LMG 19424 / R1) (Ralstonia taiwanensis (strain LMG 19424)): purC (B2AHE3)
- Cyanothece sp. (strain PCC 7425 / ATCC 29141): purC (B8HK56)
- Cytophaga hutchinsonii (strain ATCC 33406 / DSM 1761 / CIP 103989 / NBRC 15051 / NCIMB 9469 / D465): purC (Q11TT6)
- Dechloromonas aromatica (strain RCB): purC (Q479W2)
- Deinococcus deserti (strain DSM 17065 / CIP 109153 / LMG 22923 / VCD115): purC (C1CYX1)
- Deinococcus geothermalis (strain DSM 11300 / CIP 105573 / AG-3a): purC (Q1J2B4)
- Deinococcus radiodurans (strain ATCC 13939 / DSM 20539 / JCM 16871 / CCUG 27074 / LMG 4051 / NBRC 15346 / NCIMB 9279 / VKM B-1422 / R1): purC (Q9RXT0)
- Desulfatibacillum aliphaticivorans: purC (B8FI50)
- Desulfitobacterium hafniense (strain DSM 10664 / DCB-2): purC (B8FP01)
- Desulfitobacterium hafniense (strain Y51): purC (Q24QH2)
- Desulforamulus reducens (strain ATCC BAA-1160 / DSM 100696 / MI-1) (Desulfotomaculum reducens): purC (A4J726)
- Desulforapulum autotrophicum (strain ATCC 43914 / DSM 3382 / VKM B-1955 / HRM2) (Desulfobacterium autotrophicum): purC (C0QH22)
- Desulfosudis oleivorans (strain DSM 6200 / JCM 39069 / Hxd3) (Desulfococcus oleovorans): purC (A8ZVI6)
- Desulfotalea psychrophila (strain LSv54 / DSM 12343): purC (Q6AK95)
- Dichelobacter nodosus (strain VCS1703A): purC (A5EXP1)
- Dictyostelium discoideum (Social amoeba): purC/E (Q54QE4)
- Dinoroseobacter shibae (strain DSM 16493 / NCIMB 14021 / DFL 12): purC (A8LSK4)
- Drosophila melanogaster (Fruit fly): Paics (Q9I7S8)
- Edwardsiella ictaluri (strain 93-146): purC (C5B7A4)
- Ehrlichia chaffeensis (strain ATCC CRL-10679 / Arkansas): purC (Q2GHH2)
- Ehrlichia sennetsu (strain ATCC VR-367 / Miyayama) (Neorickettsia sennetsu): purC (Q2GCS7)
- Elusimicrobium minutum (strain Pei191): purC (B2KCE9)
- Enterobacter sp. (strain 638): purC (A4WD56)
- Enterococcus faecalis (strain ATCC 700802 / V583): purC (Q833Y6)
- Erwinia tasmaniensis (strain DSM 17950 / CFBP 7177 / CIP 109463 / NCPPB 4357 / Et1/99): purC (B2VE61)
- Erythrobacter litoralis (strain HTCC2594): purC (Q2NCK7)
- Escherichia coli (strain 55989 / EAEC): purC (B7LCL4)
- Escherichia coli (strain ATCC 8739 / DSM 1576 / NBRC 3972 / NCIMB 8545 / WDCM 00012 / Crooks): purC (B1IWI3)
- Escherichia coli (strain K12 / DH10B): purC (B1XAE8)
- Escherichia coli (strain K12 / MC4100 / BW2952): purC (C4ZX51)
- Escherichia coli (strain K12): purC (P0A7D7)
- Escherichia coli (strain SE11): purC (B6I546)
- Escherichia coli (strain SMS-3-5 / SECEC): purC (B1LNC6)
- Escherichia coli O127:H6 (strain E2348/69 / EPEC): purC (B7UGM6)
- Escherichia coli O139:H28 (strain E24377A / ETEC): purC (A7ZPS1)
- Escherichia coli O157:H7: purC (P0A7D9)
- Escherichia coli O157:H7 (strain EC4115 / EHEC): purC (B5Z013)
- Escherichia coli O17:K52:H18 (strain UMN026 / ExPEC): purC (B7N658)
- Escherichia coli O45:K1 (strain S88 / ExPEC): purC (B7MHW9)
- Escherichia coli O6:H1 (strain CFT073 / ATCC 700928 / UPEC): purC (P0A7D8)
- Escherichia coli O6:K15:H31 (strain 536 / UPEC): purC (Q0TF00)
- Escherichia coli O7:K1 (strain IAI39 / ExPEC): purC (B7NQL4)
- Escherichia coli O8 (strain IAI1): purC (B7M7H9)
- Escherichia coli O81 (strain ED1a): purC (B7MYB5)
- Escherichia coli O9:H4 (strain HS): purC (A8A2W8)
- Escherichia fergusonii (strain ATCC 35469 / DSM 13698 / CCUG 18766 / IAM 14443 / JCM 21226 / LMG 7866 / NBRC 102419 / NCTC 12128 / CDC 0568-73): purC (B7LKG5)
- Exiguobacterium artemiae (strain DSM 17290 / CCUG 55495 / CIP 109462 / JCM 13490 / 255-15) (Exiguobacterium sibiricum): purC (B1YJ02)
- Exiguobacterium sp. (strain ATCC BAA-1283 / AT1b): purC (C4L296)
- Finegoldia magna (strain ATCC 29328 / DSM 20472 / WAL 2508) (Peptostreptococcus magnus): purC (B0S341)
- Flavobacterium psychrophilum (strain ATCC 49511 / DSM 21280 / CIP 103535 / JIP02/86): purC (A6GYJ4)
- Fusobacterium nucleatum subsp. nucleatum (strain ATCC 25586 / DSM 15643 / BCRC 10681 / CIP 101130 / JCM 8532 / KCTC 2640 / LMG 13131 / VPI 4355): purC (Q8REV1)
- Gallus gallus (Chicken): AIRC (P38024)
- Geobacter metallireducens (strain ATCC 53774 / DSM 7210 / GS-15): purC (Q39X66)
- Geobacter sp. (strain M21): purC (C6E6C1)
- Geobacter sulfurreducens (strain ATCC 51573 / DSM 12127 / PCA): purC (Q74BF0)
- Geotalea daltonii (strain DSM 22248 / JCM 15807 / FRC-32) (Geobacter daltonii): purC (B9M5S1)
- Geotalea uraniireducens (strain Rf4) (Geobacter uraniireducens): purC (A5G5H3)
- Gloeobacter violaceus (strain ATCC 29082 / PCC 7421): purC (Q7NJB6)
- Gluconacetobacter diazotrophicus (strain ATCC 49037 / DSM 5601 / CCUG 37298 / CIP 103539 / LMG 7603 / PAl5): purC (A9HJF3)
- Gluconobacter oxydans (strain 621H) (Gluconobacter suboxydans): purC (Q5FNL4)
- Haemophilus influenzae (strain ATCC 51907 / DSM 11121 / KW20 / Rd): purC (P43851)
- Haemophilus influenzae (strain PittEE): purC (A5UBF4)
- Haemophilus influenzae (strain PittGG): purC (A5UFF7)
- Hahella chejuensis (strain KCTC 2396): purC (Q2SCM9)
- Halalkalibacterium halodurans (strain ATCC BAA-125 / DSM 18197 / FERM 7344 / JCM 9153 / C-125) (Bacillus halodurans): purC (Q9KF60)
- Halobacterium salinarum (strain ATCC 700922 / JCM 11081 / NRC-1) (Halobacterium halobium): purC (Q9HNU7)
- Halorhodospira halophila (strain DSM 244 / SL1) (Ectothiorhodospira halophila (strain DSM 244 / SL1)): purC (A1WVI0)
- Hamiltonella defensa subsp. Acyrthosiphon pisum (strain 5AT): purC (C4K789)
- Helicobacter hepaticus (strain ATCC 51449 / 3B1): purC (Q7VFQ6)
- Herpetosiphon aurantiacus (strain ATCC 23779 / DSM 785 / 114-95): purC (A9B302)
- Histophilus somni (strain 2336) (Haemophilus somnus): purC (B0UW56)
- Homo sapiens (Human): PAICS (P22234)
- Hyphomonas neptunium (strain ATCC 15444): purC (Q0BYZ9)
- Idiomarina loihiensis (strain ATCC BAA-735 / DSM 15497 / L2-TR): purC (Q5QU05)
- Jannaschia sp. (strain CCS1): purC (Q28PA0)
- Klebsiella pneumoniae subsp. pneumoniae (strain ATCC 700721 / MGH 78578): purC (A6TC99)
- Klebsiella variicola (strain 342) (Klebsiella pneumoniae): purC (B5XVM9)
- Komagataella pastoris (Yeast) (Pichia pastoris): ADE1 (Q9C1J4)
- Lachnoclostridium phytofermentans (strain ATCC 700394 / DSM 18823 / ISDg) (Clostridium phytofermentans): purC (A9KQ90)
- Lachnospira eligens (strain ATCC 27750 / DSM 3376 / VPI C15-48 / C15-B4) (Eubacterium eligens): purC (C4Z3J8)
- Lacticaseibacillus casei (strain BL23) (Lactobacillus casei): purC (B3WFA0)
- Lacticaseibacillus paracasei (strain ATCC 334 / BCRC 17002 / CCUG 31169 / CIP 107868 / KCTC 3260 / NRRL B-441) (Lactobacillus paracasei): purC (Q037U6)
- Lactiplantibacillus plantarum (strain ATCC BAA-793 / NCIMB 8826 / WCFS1) (Lactobacillus plantarum): purC (Q88U22)
- Lactococcus lactis subsp. cremoris (Streptococcus cremoris): purC (Q9R7D5)
- Lactococcus lactis subsp. cremoris (strain SK11): purC (Q02Y52)
- Lactococcus lactis subsp. lactis (strain IL1403) (Streptococcus lactis): purC (O68830)
- Latilactobacillus sakei subsp. sakei (strain 23K) (Lactobacillus sakei subsp. sakei): purC (Q38XX0)
- Legionella pneumophila (strain Lens): purC (Q5WW20)
- Legionella pneumophila (strain Paris): purC (Q5X4M9)
- Leifsonia xyli subsp. xyli (strain CTCB07): purC (Q6ACE5)
- Leptospira interrogans serogroup Icterohaemorrhagiae serovar Lai (strain 56601): purC (Q8F0I0)
- Leptospira interrogans serogroup Icterohaemorrhagiae serovar copenhageni (strain Fiocruz L1-130): purC (Q72UH8)
- Leptothrix cholodnii (strain ATCC 51168 / LMG 8142 / SP-6) (Leptothrix discophora (strain SP-6)): purC (B1XWZ1)
- Limosilactobacillus fermentum (strain NBRC 3956 / LMG 18251) (Lactobacillus fermentum): purC (B2GF71)
- Listeria innocua serovar 6a (strain ATCC BAA-680 / CLIP 11262): purC (Q92AN6)
- Listeria monocytogenes serotype 4a (strain HCC23): purC (B8DDY5)
- Listeria monocytogenes serotype 4b (strain CLIP80459): purC (C1KW71)
- Listeria monocytogenes serotype 4b (strain F2365): purC (Q71YP6)
- Listeria monocytogenes serovar 1/2a (strain ATCC BAA-679 / EGD-e): purC (Q8Y6B9)
- Listeria welshimeri serovar 6b (strain ATCC 35897 / DSM 20650 / CCUG 15529 / CIP 8149 / NCTC 11857 / SLCC 5334 / V8): purC (A0AJM6)
- Lysinibacillus sphaericus (strain C3-41): purC (B1HTV1)
- Macrococcoides caseolyticum (strain JCSC5402) (Macrococcus caseolyticus): purC (B9EAY5)
- Magnetococcus marinus (strain ATCC BAA-1437 / JCM 17883 / MC-1): purC (A0L4X9)
- Mannheimia succiniciproducens (strain KCTC 0769BP / MBEL55E): purC (Q65SH2)
- Maricaulis maris (strain MCS10) (Caulobacter maris): purC (Q0AQW2)
- Maridesulfovibrio salexigens (strain ATCC 14822 / DSM 2638 / NCIMB 8403 / VKM B-1763) (Desulfovibrio salexigens): purC (C6BVA6)
- Marinobacter nauticus (strain ATCC 700491 / DSM 11845 / VT8) (Marinobacter aquaeolei): purC (A1U1A4)
- Marinomonas sp. (strain MWYL1): purC (A6VX88)
- Mesorhizobium japonicum (strain LMG 29417 / CECT 9101 / MAFF 303099) (Mesorhizobium loti (strain MAFF 303099)): purC1 (Q98NM8), purC2 (Q98I23)
- Methanobrevibacter smithii (strain ATCC 35061 / DSM 861 / OCM 144 / PS): purC (A5UNH4)
- Methanocaldococcus jannaschii (strain ATCC 43067 / DSM 2661 / JAL-1 / JCM 10045 / NBRC 100440) (Methanococcus jannaschii): purC (Q58987)
- Methanococcoides burtonii (strain DSM 6242 / NBRC 107633 / OCM 468 / ACE-M): purC (Q12UF8)
- Methanoculleus marisnigri (strain ATCC 35101 / DSM 1498 / JR1): purC (A3CWL5)
- Methanopyrus kandleri (strain AV19 / DSM 6324 / JCM 9639 / NBRC 100938): purC (Q8TX83)
- Methanoregula boonei (strain DSM 21154 / JCM 14090 / 6A8): purC (A7IAF5)
- Methanosarcina acetivorans (strain ATCC 35395 / DSM 2834 / JCM 12185 / C2A): purC (Q8TIS9)
- Methanosarcina barkeri (strain Fusaro / DSM 804): purC (Q46F30)
- Methanosarcina mazei (strain ATCC BAA-159 / DSM 3647 / Goe1 / Go1 / JCM 11833 / OCM 88) (Methanosarcina frisia): purC (Q8PYK6)

This is EC 6.3.2.6, phosphoribosylaminoimidazolesuccinocarboxamide synthase.
Other names: 4-(N-succinocarboxamide)-5-aminoimidazole synthetase; 4-[(N-succinylamino)carbonyl]-5-aminoimidazole ribonucleotide synthetase; 5-aminoimidazole-4-N-succinocarboxamide ribonucleotide synthetase; phosphoribosylaminoimidazole-succinocarboxamide synthase; phosphoribosylaminoimidazolesuccinocarboxamide synthetase; phosphoribosylaminoimidazole-succinocarboxamide synthetase; SAICARs; SAICAR synthase; SAICAR synthetase
Class: Ligases (EC 6.-.-.-) > Forming carbon-nitrogen bonds (EC 6.3.-.-) > Acid--amino-acid ligases (peptide synthases) (EC 6.3.2.-)
Comments:
- Forms part of the purine biosynthesis pathway. (part 1 of 2)
